The EpCAM signaling pathway in cancer progression
EpCAM Signaling in Oral Cancer Stem Cells: Implications for Metastasis, Tumorigenicity, and Therapeutic Strategies. Chuan-Hsin Chang, et al. Curr Issues Mol Biol. 2025 Feb;47(2). PMC11854592, F2

Role of the EpCAM signaling pathway in cancer progression. EpCAM undergoes sequential proteolytic processing on CSC membranes. ADAM17 and γ-secretase mediate this cleavage, releasing the extracellular domain (EpEX) and intracellular domain (EpICD). While the proteasome degrades most EpICD, a portion translocates to the nucleus where it forms a transcriptional complex with FHL2, LEF1, and β-catenin. The EpEX contains an EGF-like region that interacts with EGFR, triggering EGFR-ERK pathway activation. Concurrent activation of Wnt-β-catenin signaling leads to cytoplasmic β-catenin accumulation. FHL2 facilitates the nuclear translocation of both EpICD and β-catenin, where they form a transcriptional complex that regulates EpCAM target genes. Through these molecular mechanisms, EpCAM emerges as a central regulator of CSC in tumor progression such as proliferation, metastatic potential, and chemoresistance

Automatic matches of the figure's words to Homo sapiens gene names (unchecked): EPCAM, EGFR, ADAM17, FHL2, CTNNB1, LEF1
